Phosphatidylserine (PS) biosynthesis (Dmel)
GO-CAM causal activity model. Organism: Drosophila melanogaster.

Activities:
1. L-serine-phosphatidylethanolamine phosphatidyltransferase activity, enabled by Pss [experimental: PMID 31869331]
   1,2-diacyl-sn-glycero-3-phosphoethanolamine zwitterion + L-serine zwitterion => 3-sn-phosphatidyl-L-serine(1-) [PMID 31869331]
   occurs in: endoplasmic reticulum membrane [GO_REF:0000024]
   part of: phosphatidylserine biosynthetic process [PMID 31869331]

2. L-serine-phosphatidylcholine phosphatidyltransferase activity, enabled by Pss [sequence similarity: GO_REF:0000024]
   1,2-diacyl-sn-glycero-3-phosphocholine + L-serine zwitterion => 3-sn-phosphatidyl-L-serine(1-) [GO_REF:0000024]
   occurs in: endoplasmic reticulum membrane [GO_REF:0000024]
   part of: phosphatidylserine biosynthetic process [PMID 31869331]

Gene products: Pss